Network: Mutation-inactivated IGF1 to RAS-ERK signaling pathway
KEGG network element N00913, Homo sapiens
Type: Variant

[Definition]
IGF* // IGF1R -> GRB2 -> SOS -> RAS -> RAF -> MEK -> ERK

[Steps]
1. IGF* (IGF1*) has lost its interaction with IGF1R.
2. IGF1R activates GRB2.
3. GRB2 activates SOS (SOS1, SOS2).
4. SOS activates RAS (HRAS, KRAS, NRAS).
5. RAS activates RAF (ARAF, BRAF, RAF1).
6. RAF activates MEK (MAP2K1, MAP2K2).
7. MEK activates ERK (MAPK1, MAPK3).

[Variants]
  3479v1 (IGF*)  IGF1 mutation

[Genes]
  IGF1; insulin like growth factor 1 (GeneID 3479)
  IGF1R; insulin like growth factor 1 receptor (GeneID 3480)
  GRB2; growth factor receptor bound protein 2 (GeneID 2885)
  SOS1; SOS Ras/Rac guanine nucleotide exchange factor 1 (GeneID 6654)
  SOS2; SOS Ras/Rho guanine nucleotide exchange factor 2 (GeneID 6655)
  HRAS; HRas proto-oncogene, GTPase (GeneID 3265)
  KRAS; KRAS proto-oncogene, GTPase (GeneID 3845)
  NRAS; NRAS proto-oncogene, GTPase (GeneID 4893)
  ARAF; A-Raf proto-oncogene, serine/threonine kinase (GeneID 369)
  BRAF; B-Raf proto-oncogene, serine/threonine kinase (GeneID 673)
  RAF1; Raf-1 proto-oncogene, serine/threonine kinase (GeneID 5894)
  MAP2K1; mitogen-activated protein kinase kinase 1 (GeneID 5604)
  MAP2K2; mitogen-activated protein kinase kinase 2 (GeneID 5605)
  MAPK1; mitogen-activated protein kinase 1 (GeneID 5594)
  MAPK3; mitogen-activated protein kinase 3 (GeneID 5595)

[Network maps]
  GHRH-GH-IGF signaling (nt06324)

[Diseases]
  Insulin-like growth factor I deficiency (H02040)

[References]
  Troncoso R et al. New insights into IGF-1 signaling in the heart. Trends Endocrinol Metab 25:128-37 (2014) doi:10.1016/j.tem.2013.12.002
  Savage MO et al. Genetic Defects in the Growth Hormone-IGF-I Axis Causing Growth Hormone Insensitivity and Impaired Linear Growth. Front Endocrinol (Lausanne) 2:95 (2011) doi:10.3389/fendo.2011.00095
  Perrini S et al. The GH/IGF1 axis and signaling pathways in the muscle and bone: mechanisms underlying age-related skeletal muscle wasting and osteoporosis. J Endocrinol 205:201-10 (2010) doi:10.1677/JOE-09-0431
